3,4-di-O-caffeoylquinic acid
Mus musculus, Comparative Toxicogenomics Database, MeSH C478100

Interactions in context:
- 3,4-di-O-caffeoylquinic acid inhibits the reaction [lead acetate results in decreased phosphorylation of AKT1 protein] (PMID 37385299)
- 3,4-di-O-caffeoylquinic acid inhibits the reaction [lead acetate results in decreased expression of BDNF protein] (PMID 37385299)
- 3,4-di-O-caffeoylquinic acid inhibits the reaction [lead acetate results in decreased phosphorylation of CREB1 protein] (PMID 37385299)
- 3,4-di-O-caffeoylquinic acid inhibits the reaction [lead acetate results in increased expression of GSK3B protein] (PMID 37385299)
- [3,4-di-O-caffeoylquinic acid co-treated with 3,5-dicaffeoylquinic acid co-treated with 4,5-dicaffeoyl quinic acid] inhibits the reaction [lipopolysaccharide, Escherichia coli O111 B4 results in increased expression of IL1B mRNA] (PMID 30654100)
- [3,4-di-O-caffeoylquinic acid co-treated with 3,5-dicaffeoylquinic acid co-treated with 4,5-dicaffeoyl quinic acid] inhibits the reaction [lipopolysaccharide, Escherichia coli O111 B4 results in increased expression of IL1B protein] (PMID 30654100)
- [3,4-di-O-caffeoylquinic acid co-treated with 3,5-dicaffeoylquinic acid co-treated with 4,5-dicaffeoyl quinic acid] inhibits the reaction [lipopolysaccharide, Escherichia coli O111 B4 results in increased expression of IL6 mRNA] (PMID 30654100)
- [3,4-di-O-caffeoylquinic acid co-treated with 3,5-dicaffeoylquinic acid co-treated with 4,5-dicaffeoyl quinic acid] inhibits the reaction [lipopolysaccharide, Escherichia coli O111 B4 results in increased expression of IL6 protein] (PMID 30654100)
- 3,4-di-O-caffeoylquinic acid inhibits the reaction [lead acetate results in increased expression of IL6 protein] (PMID 37385299)
- [3,4-di-O-caffeoylquinic acid co-treated with 3,5-dicaffeoylquinic acid co-treated with 4,5-dicaffeoyl quinic acid] inhibits the reaction [lipopolysaccharide, Escherichia coli O111 B4 results in increased phosphorylation of MAPK1 protein] (PMID 30654100)
- 3,4-di-O-caffeoylquinic acid inhibits the reaction [lead acetate results in increased phosphorylation of MAPK1 protein] (PMID 37385299)
- [3,4-di-O-caffeoylquinic acid co-treated with 3,5-dicaffeoylquinic acid co-treated with 4,5-dicaffeoyl quinic acid] inhibits the reaction [lipopolysaccharide, Escherichia coli O111 B4 results in increased phosphorylation of MAPK3 protein] (PMID 30654100)
- [3,4-di-O-caffeoylquinic acid co-treated with 3,5-dicaffeoylquinic acid co-treated with 4,5-dicaffeoyl quinic acid] inhibits the reaction [lipopolysaccharide, Escherichia coli O111 B4 results in increased phosphorylation of MAPK9 protein] (PMID 30654100)
- 3,4-di-O-caffeoylquinic acid inhibits the reaction [lead acetate results in increased expression of MYD88 protein] (PMID 37385299)
- [3,4-di-O-caffeoylquinic acid co-treated with 3,5-dicaffeoylquinic acid co-treated with 4,5-dicaffeoyl quinic acid] inhibits the reaction [lipopolysaccharide, Escherichia coli O111 B4 results in increased expression of NOS2 mRNA] (PMID 30654100)
- [3,4-di-O-caffeoylquinic acid co-treated with 3,5-dicaffeoylquinic acid co-treated with 4,5-dicaffeoyl quinic acid] inhibits the reaction [lipopolysaccharide, Escherichia coli O111 B4 results in increased expression of NOS2 protein] (PMID 30654100)
- 3,4-di-O-caffeoylquinic acid inhibits the reaction [lead acetate results in decreased phosphorylation of PIK3CA protein] (PMID 37385299)
- [3,4-di-O-caffeoylquinic acid co-treated with 3,5-dicaffeoylquinic acid co-treated with 4,5-dicaffeoyl quinic acid] inhibits the reaction [lipopolysaccharide, Escherichia coli O111 B4 results in increased expression of PTGS2 mRNA] (PMID 30654100)
- [3,4-di-O-caffeoylquinic acid co-treated with 3,5-dicaffeoylquinic acid co-treated with 4,5-dicaffeoyl quinic acid] inhibits the reaction [lipopolysaccharide, Escherichia coli O111 B4 results in increased expression of PTGS2 protein] (PMID 30654100)
- [3,4-di-O-caffeoylquinic acid co-treated with 3,5-dicaffeoylquinic acid co-treated with 4,5-dicaffeoyl quinic acid] inhibits the reaction [lipopolysaccharide, Escherichia coli O111 B4 affects the localization of RELA protein] (PMID 30654100)
- [3,4-di-O-caffeoylquinic acid co-treated with 3,5-dicaffeoylquinic acid co-treated with 4,5-dicaffeoyl quinic acid] inhibits the reaction [lipopolysaccharide, Escherichia coli O111 B4 results in increased degradation of and results in increased phosphorylation of RELA protein] (PMID 30654100)
- 3,4-di-O-caffeoylquinic acid inhibits the reaction [lead acetate results in increased expression of RELA protein] (PMID 37385299)
- 3,4-di-O-caffeoylquinic acid inhibits the reaction [lead acetate results in decreased activity of SOD1 protein] (PMID 37385299)
- 3,4-di-O-caffeoylquinic acid inhibits the reaction [lead acetate results in increased expression of TLR4 protein] (PMID 37385299)
- [3,4-di-O-caffeoylquinic acid co-treated with 3,5-dicaffeoylquinic acid co-treated with 4,5-dicaffeoyl quinic acid] inhibits the reaction [lipopolysaccharide, Escherichia coli O111 B4 results in increased expression of TNF mRNA] (PMID 30654100)
- [3,4-di-O-caffeoylquinic acid co-treated with 3,5-dicaffeoylquinic acid co-treated with 4,5-dicaffeoyl quinic acid] inhibits the reaction [lipopolysaccharide, Escherichia coli O111 B4 results in increased expression of TNF protein] (PMID 30654100)
- 3,4-di-O-caffeoylquinic acid inhibits the reaction [lead acetate results in increased expression of TNF protein] (PMID 37385299)

Effects on cell and tissue processes:
- 3,4-di-O-caffeoylquinic acid inhibits the reaction [lead acetate results in decreased antioxidant activity], in Brain (PMID 37385299)
- [3,4-di-O-caffeoylquinic acid co-treated with 3,5-dicaffeoylquinic acid co-treated with 4,5-dicaffeoyl quinic acid] inhibits the reaction [[lipopolysaccharide, Escherichia coli O111 B4 results in increased nitric oxide transport] which results in increased secretion of Nitric Oxide], in RAW 264.7 Cells (PMID 30654100)
- 3,4-di-O-caffeoylquinic acid inhibits the reaction [lead acetate results in increased positive regulation of inflammatory response], in Brain (PMID 37385299)
- 3,4-di-O-caffeoylquinic acid inhibits the reaction [[lead acetate results in increased positive regulation of reactive oxygen species biosynthetic process] which results in increased abundance of Malondialdehyde], in Brain (PMID 37385299)
- [3,4-di-O-caffeoylquinic acid co-treated with 3,5-dicaffeoylquinic acid co-treated with 4,5-dicaffeoyl quinic acid] inhibits the reaction [[lipopolysaccharide, Escherichia coli O111 B4 results in increased prostaglandin secretion] which results in increased secretion of Dinoprostone], in RAW 264.7 Cells (PMID 30654100)
